Relations of Homo sapiens NPHS2 in Comparative Toxicogenomics Database, through Pathway Commons
This database curates links between chemicals and genes. Its gene-to-gene pairs are inferred by rule, often only because both genes are linked to the same chemical, so the cited papers may not show a direct effect.

NPHS2 has its expression controlled by AGT; INS [PMID 28628672]; PPARA [PMID 19710929].
NPHS2 is affected by 3-isobutyl-1-methyl-7H-xanthine [PMID 28628672]; 4,4'-sulfonyldiphenol [PMID 28628672]; Arsenic Trioxide [PMID 20458559]; CGP 52608 [PMID 28238834]; Pachymic acid [PMID 28578904]; aflatoxin B1 [PMID 21641981, 27153756, 30157460]; benzo[a]pyrene [PMID 27901495]; bisphenol A [PMID 24809654, 33024228]; copper(II) sulfate [PMID 19549813]; dexamethasone [PMID 28628672]; ergosta-4,6,8(14),22-tetraen-3-one [PMID 28578904]; indometacin [PMID 28628672]; losartan [PMID 28578904]; pirinixic acid [PMID 19710929]; silicon dioxide [PMID 25895662, 34973136]; simvastatin [PMID 16710349]; tamoxifen [PMID 33024228]; tebuconazole [PMID 30458266].
NPHS2 is in a complex with RORA.